glycosyltransferase
KEGG ortholog K21230
Symbol: kedS10
EC: 2.4.1.-

[Pathways]
Biosynthesis of enediyne antibiotics (map01059)
